Organism: Homo sapiens
Source: CORUM
Purification: coimmunoprecipitation
Reference: PMID 15558034

Subunits (3):
- NMI (N-myc and STAT interactor): N-myc-interactor
- RRN3 (RNA polymerase I transcription factor RRN3): RNA polymerase I-specific transcription initiation factor RRN3
- POLR1B (RNA polymerase I subunit B): DNA-directed RNA polymerase I subunit RPA2

Complex: NMI-POLR1B-RRN3 complex
Functions: rRNA transcription
